Drug: Tranexamic acid (JP19/USP/INN)
KEGG drug D01136
Also called: Cyklokapron (TN); Rikavarin (TN); Transamin (TN)

Properties:
- Formula: C8H15NO2
- Exact mass: 157.1103
- Mol weight: 157.21

Efficacy:
- Antifibrinolytic, Anti-inflammatory, Plasmin inhibitor

Diseases:
- Hemophilia

Targets:
- Plasmin

Pathways of the targets:
- Complement and coagulation cascades (hsa04610)

Networks:
- Complement cascade (nt06513)
- Coagulation cascade (nt06514)

Class:
- Blood modifier agent
- DG02016  Hemostatics
- DG02012  Antifibrinolytic
- DG01540  Plasmin inhibitor

Products:
- TRANEXAMIC ACID (ADVAGEN PHARMA LIMITED), TRANEXAMIC ACID (ANI Pharmaceuticals), TRANEXAMIC ACID (Actavis Pharma), TRANEXAMIC ACID (American Health Packaging), TRANEXAMIC ACID (Amneal Pharmaceuticals LLC), TRANEXAMIC ACID (Apotex Corp.), TRANEXAMIC ACID (Armas Pharmaceuticals), TRANEXAMIC ACID (Armas Pharmaceuticals), TRANEXAMIC ACID (Aurobindo Pharma Limited), TRANEXAMIC ACID (AvPAK), TRANEXAMIC ACID (Avenacy), TRANEXAMIC ACID (Baxter Healthcare Corporation), TRANEXAMIC ACID (Bryant Ranch Prepack), TRANEXAMIC ACID (Bryant Ranch Prepack), TRANEXAMIC ACID (Bryant Ranch Prepack), TRANEXAMIC ACID (Bryant Ranch Prepack), TRANEXAMIC ACID (Caplin Steriles Limited), TRANEXAMIC ACID (Dr. Reddy's Laboratories), TRANEXAMIC ACID (Emcure Pharmaceuticals Limited), TRANEXAMIC ACID (Eugia US LLC), TRANEXAMIC ACID (Gland Pharma Limited), TRANEXAMIC ACID (HF Acquisition Co LLC), TRANEXAMIC ACID (Heritage Pharmaceuticals Inc. d/b/a Avet Pharmaceuticals), TRANEXAMIC ACID (Heritage Pharmaceuticals Labs Inc. d/b/a Avet Pharmaceuticals Labs), TRANEXAMIC ACID (Heritage Pharmaceuticals Labs Inc. d/b/a Avet Pharmaceuticals Labs), TRANEXAMIC ACID (Micro Labs Limited), TRANEXAMIC ACID (Milla Pharmaceuticals), TRANEXAMIC ACID (Mylan Institutional LLC), TRANEXAMIC ACID (Nexus Pharmaceuticals LLC), TRANEXAMIC ACID (Nordic Pharma), TRANEXAMIC ACID (NorthStar Rx LLC), TRANEXAMIC ACID (Northstar Rx LLC), TRANEXAMIC ACID (Proficient Rx LP), TRANEXAMIC ACID (Provepharm), TRANEXAMIC ACID (REMEDYREPACK), TRANEXAMIC ACID (Sagent Pharmaceuticals), TRANEXAMIC ACID (Sagent Pharmaceuticals), TRANEXAMIC ACID (Sagent Pharmaceuticals), TRANEXAMIC ACID (XGen Pharmaceuticals DJB), TRANEXAMIC ACID (i3 Pharmaceuticals), TRANEXAMIC ACID IN SODIUM CHLORIDE (Amneal Pharmaceuticals Private Limited), TRANEXAMIC ACID IN SODIUM CHLORIDE (Amneal Pharmaceuticals Private Limited), TRANEXAMIC ACID IN SODIUM CHLORIDE (Avenacy), TRANEXAMIC ACID IN SODIUM CHLORIDE (Fresenius Kabi USA), TRANEXAMIC ACID IN SODIUM CHLORIDE (Gland Pharma Limited), TRANEXAMIC ACID IN SODIUM CHLORIDE (HP Halden Pharma AS)

Classification:
- Anatomical Therapeutic Chemical (ATC) classification > B BLOOD AND BLOOD FORMING ORGANS > B02 ANTIHEMORRHAGICS > B02A ANTIFIBRINOLYTICS > B02AA Amino acids > B02AA02 Tranexamic acid
- USP drug classification > Blood Products and Modifiers > Hemostasis Agents > Tranexamic Acid
- Therapeutic category of drugs in Japan > 3  Agents affecting metabolism > 33  Blood and body fluid agents > 332  Hemostatics > 3327  Antiplasmins
- Therapeutic category of drugs in Japan > 4  Agents affecting cellular function > 44  Allergic agents > 449  Miscellaneous > 4490  Miscellaneous
- Classification of Japanese OTC drugs > Nourishing tonics and health supplements > 38 Vitamin C based drugs
- Classification of Japanese OTC drugs > Agents for dental and stomatological use > 73 Stomatologic and laryngologic remedies (incl. toche without claims for cough and phlegm)
- Risk category of Japanese OTC drugs > First-class OTC drugs > Inorganic and organic chemicals > Tranexamic acid
- Risk category of Japanese OTC drugs > Third-class OTC drugs > Inorganic and organic chemicals > Tranexamic acid
- Drug groups > Blood modifier agent > DG02016  Hemostatics > DG02012  Antifibrinolytic > DG01540  Plasmin inhibitor
- Target-based classification of drugs > Peptidases and inhibitors > Serine peptidases > Chymotrypsin family > Plasmin
- Drugs listed in the Japanese Pharmacopoeia > Chemicals
- Rx-to-OTC switch list in Japan [br08314.html]

Comment:
- Same as: C12535
- Therapeutic category: 3327 4490
- ATC code: B02AA02
- Product: D01136<JP/US>

Cross-references:
- CAS: 1197-18-8
- PubChem: 7848199
- ChEBI: 48669
- PDB-CCD: AMH[PDBj]
- LigandBox: D01136
- J-GLOBAL: J3.664A
